Pathway figure: Molecular mechanisms of pyroptosis
Paper: Pyroptosis-immune cell cross talk in asthma: From molecular mechanisms to precision therapeutics. Feng-Xian Ni, et al. Front Immunol. 2025 Nov 28;16(NA). PMC12698424, F1
Automatic matches of the figure's words to Homo sapiens gene names (unchecked): TNF, NOD2, MAVS, NLRP3, IRF3, NEK7, GSDMD

Caption: An overview of the molecular mechanisms of pyroptosis. Pyroptosis is a form of programmed cell death mediated primarily by inflammatory caspases. The canonical pathway is driven by caspase-1 activation. Upon recognition of cytosolic pathogen-associated molecular patterns (PAMPs) or damage-associated molecular patterns (DAMPs), inflammasome complexes assemble, leading to the proteolytic activation of caspase-1. Active caspase-1 then cleaves pro-IL-1β and pro-IL-18 into their biologically active forms and also cleaves gasdermin D (GSDMD). The non-canonical pathway, in contrast, is predominantly mediated by caspase-11 in mice and its homologs caspase-4 and caspase-5 in humans. Activation of these caspases generally occurs independently of pattern recognition receptor (PRR)–mediated inflammasome signaling. Instead, caspase-11 directly binds intracellular lipopolysaccharide (LPS), prompting its oligomerization and activation. This in turn proteolytically cleaves and activates GSDMD, ultimately disrupting membrane integrity. GSDMD contains two conserved domains: an N-terminal pore-forming effector domain and a C-terminal autoinhibitory domain. The N-terminal domain is responsible for executing pyroptosis, whereas the C-terminal domain maintains autoinhibition. Under resting conditions, these domains are connected via a flexible linker region. Upon stimulation, caspase-1/4/5/11 cleaves GSDMD, releasing its N-terminal fragment (GSDMD-NT). This fragment binds to membrane phospholipids, oligomerizes, and forms transmembrane pores. These pores compromise plasma membrane integrity, resulting in osmotic lysis and pyroptotic cell death. Concurrently, they facilitate the release of mature inflammatory cytokines such as IL-1β and IL-18, thereby amplifying the inflammatory cascade
